Pathway figure: Summary of the proposed inhibitory mechanisms exhibited by WG-391D in ovarian cancer
Paper: Inhibition of CDC25B With WG-391D Impedes the Tumorigenesis of Ovarian Cancer. Yangjiong Xiao, et al. Front Oncol. 2019;9:236. PMC6463794, F6
Candidate Homo sapiens genes, from OCR of the figure and alias matching: TGFBR1, CDKN2C, CDK6, CDK4, E2F4, SP1, CDC25B

Caption: Summary of the proposed inhibitory mechanisms exhibited by WG-391D in ovarian cancer. This flowchart shows the most reliable signaling pathway inhibited by WG-391D.
